A compound

[Properties]
  Formula: C21H20O11
  Exact mass: 448.1006
  Mol weight: 448.38

[Reactions]
  UDP-glucose + Luteolin <=> UDP + this compound (R03588, EC 2.4.1.81)
  this compound + UDP-L-rhamnose <=> Scolymoside + UDP (R06829, EC 2.4.1.236)

[Pathways]
  Flavone and flavonol biosynthesis (map00944)

[Classification]
  Lipids > PK  Polyketides > PK12 Flavonoids > PK1211 Flavones and Flavonols
  Phytochemical compounds > Flavonoids > Flavonoids > Flavones
  Glycosides > O-glycosides > Flavonoid glycosides > Flavones and flavonols
  Dietary phytochemicals [br08012.html] > Flavonoids

The compound described above: Luteolin 7-O-beta-D-glucoside
KEGG compound C03951
Also called: Luteolin 7-O-glucoside; 7-O-beta-D-Glucosyl-5,7,3',4'-tetrahydroxyflavone; Cynaroside; Luteoloside

[Cross-references]
  CAS: 5373-11-5
  PubChem: 6673
  ChEBI: 27994
  LIPIDMAPS: LMPK12113403
  KNApSAcK: C00004266
  J-GLOBAL: J94.450E
